Level of organisation: Molecular
Cell type: T cell
Organ: immune system
Component: process regulation of binding (GO:0051098), object tyrosine-protein kinase JAK3 (PR:000009198), action decreased
Downstream events: Blockade of STAT5 phosphorylation
Taxa (evidence): Homo sapiens (high), Mus musculus (high), Rattus rattus (high)
Life stages: All life stages (high)
Sex: Unspecific (high)

Name: Inhibition of JAK3
Key event 1715, AOP-Wiki

Part of:
- Inhibition of JAK3 leading to impairment of T-Cell Dependent Antibody Response (AOP 315, as molecular initiating event)

How it works:
Janus tyrosine kinase (JAK) 3 is a member of the JAK family that is constitutively associated with the Box-1 region of the cytokine receptor intracellular domain. JAK3 is activated upon ligand-induced receptor dimerization (Stahl, et al. 1994).
The PF-06651600 selective JAK3 inhibitor is undergoing phase 2 clinical evaluation for use in treating rheumatoid arthritis. This compound inhibits JAK3 kinase activity with an IC50 of 33.1 nM (IC50 > 10000 nM). It lacks activity against JAK1, JAK2, or TYK2 (Telliez, et al. 2016, Thorarensen, et al. 2017). The RB1 novel and highly selective JAK3 inhibitor blocks JAK3 kinase in vitro and abrogates functional activity in various cell types (Pei, et al. 2018). When orally administered to mice, RB1 mediate the JAK-STAT pathway and reduces the clinical and microscopic manifestations of paw damage in collagen-induced arthritis mice.

How it is measured or detected:
Enzymatic activities against JAK1, JAK2, JAK3, and TYK2 were examined using a Caliper Mobility Shift Assay. In the presence of an ATP concentration at Km for ATP for each JAK isoform, RB1 inhibited JAK3 kinase activity with an IC50 value of 40 nM without inhibiting JAK1, JAK2, or TYK2 (IC50 > 5000 nM) (Gianti and Zauhar 2015). The PF-06651600 JAK3 inhibitor displays potent inhibitory activity with an IC50 of 33.1 nM (IC50>10 000 nM), with no activity against JAK1, JAK2, and TYK2. PF-06651600 inhibits the phosphorylation of STAT5 elicited by IL-2, IL-4, IL-7, and IL-15 with an IC50 of 244, 340, 407, and 266 nM, respectively (Telliez, et al. 2016).

Taxonomic applicability:
JAKs are a family of nonreceptor protein tyrosine kinases that are critical for cytokine-receptor-binding-triggered signal transduction through STAT to the nuclei of cells. In mammals, the JAK1, JAK2, and TYK2 kinases are ubiquitously expressed. In contrast, the expression of JAK3 is more restricted. It is predominantly expressed in hematopoietic cells and is highly regulated by cell development and activation (Gaffen, et al. 1995, Xu, et al. 1996). JAK3 is solely activated by type I cytokine receptors, featuring a common γ-chain subunit that is activated by IL-2, IL-4, IL-7, IL-9, IL-15, and IL-7 (Peschon, et al. 1994). Mutations in either the γ chain or JAK3 have been identified as a cause of SCID in humans, which manifests as a depletion of T, B, and NK cells with no other defects (Darnell 1997, Decker, et al. 1997).
Loss-of-function mutations in JAK3 cause autosomal recessive SCID. Defects in this form of SCID are restricted to the immune system, which leads to the development of immunosuppressive JAK inhibitors.

References:
Darnell JE, Jr. 1997. STATs and gene regulation. Science 277:1630-1635.
Decker T, Kovarik P, Meinke A. 1997. GAS elements: a few nucleotides with a major impact on cytokine-induced gene expression. J Interferon Cytokine Res 17:121-134. DOI: 10.1089/jir.1997.17.121.
Gaffen SL, Lai SY, Xu W, Gouilleux F, Groner B, Goldsmith MA, Greene WC. 1995. Signaling through the interleukin 2 receptor beta chain activates a STAT-5-like DNA-binding activity. Proc Natl Acad Sci U S A 92:7192-7196.
Gianti E, Zauhar RJ. 2015. An SH2 domain model of STAT5 in complex with phospho-peptides define "STAT5 Binding Signatures". J Comput Aided Mol Des 29:451-470. DOI: 10.1007/s10822-015-9835-6.
Pei H, He L, Shao M, Yang Z, Ran Y, Li D, Zhou Y, Tang M, Wang T, Gong Y, Chen X, Yang S, Xiang M, Chen L. 2018. Discovery of a highly selective JAK3 inhibitor for the treatment of rheumatoid arthritis. Sci Rep 8:5273. DOI: 10.1038/s41598-018-23569-y.
Peschon JJ, Morrissey PJ, Grabstein KH, Ramsdell FJ, Maraskovsky E, Gliniak BC, Park LS, Ziegler SF, Williams DE, Ware CB, Meyer JD, Davison BL. 1994. Early lymphocyte expansion is severely impaired in interleukin 7 receptor-deficient mice. J Exp Med 180:1955-1960.
Stahl N, Boulton TG, Farruggella T, Ip NY, Davis S, Witthuhn BA, Quelle FW, Silvennoinen O, Barbieri G, Pellegrini S, et al. 1994. Association and activation of Jak-Tyk kinases by CNTF-LIF-OSM-IL-6 beta receptor components. Science 263:92-95.
Telliez JB, Dowty ME, Wang L, Jussif J, Lin T, Li L, Moy E, Balbo P, Li W, Zhao Y, Crouse K, Dickinson C, Symanowicz P, Hegen M, Banker ME, Vincent F, Unwalla R, Liang S, Gilbert AM, Brown MF, Hayward M, Montgomery J, Yang X, Bauman J, Trujillo JI, Casimiro-Garcia A, Vajdos FF, Leung L, Geoghegan KF, Quazi A, Xuan D, Jones L, Hett E, Wright K, Clark JD, Thorarensen A. 2016. Discovery of a JAK3-Selective Inhibitor: Functional Differentiation of JAK3-Selective Inhibition over pan-JAK or JAK1-Selective Inhibition. ACS Chem Biol 11:3442-3451. DOI: 10.1021/acschembio.6b00677.
Thorarensen A, Dowty ME, Banker ME, Juba B, Jussif J, Lin T, Vincent F, Czerwinski RM, Casimiro-Garcia A, Unwalla R, Trujillo JI, Liang S, Balbo P, Che Y, Gilbert AM, Brown MF, Hayward M, Montgomery J, Leung L, Yang X, Soucy S, Hegen M, Coe J, Langille J, Vajdos F, Chrencik J, Telliez JB. 2017. Design of a Janus Kinase 3 (JAK3) Specific Inhibitor 1-((2S,5R)-5-((7H-Pyrrolo[2,3-d]pyrimidin-4-yl)amino)-2-methylpiperidin-1-yl)prop -2-en-1-one (PF-06651600) Allowing for the Interrogation of JAK3 Signaling in Humans. J Med Chem 60:1971-1993. DOI: 10.1021/acs.jmedchem.6b01694.
Xu BC, Wang X, Darus CJ, Kopchick JJ. 1996. Growth hormone promotes the association of transcription factor STAT5 with the growth hormone receptor. J Biol Chem 271:19768-19773.